Sulfadoxine (JAN/USP/INN)
KEGG drug D00580

Properties
Formula: C12H14N4O4S
Exact mass: 310.0736
Mol weight: 310.33

Efficacy
Antibacterial, Antimalarial, Folic acid biosynthesis inhibitor

Targets
dihydropteroate synthase

Pathways of the targets
Folate biosynthesis (ko00790)

Class
Antibacterial
DG01787  Sulfonamide antibacterial
DG01786  Long-acting sulfonamide

Classification
Drug groups > Antibacterial > DG01787  Sulfonamide antibacterial > DG01786  Long-acting sulfonamide
Antimicrobials > Antibacterials > Folic acid biosynthesis inhibitor > Long-acting sulfonamide

Comment
Sulfonamide
Same as: C07630

Cross-references
CAS: 2447-57-6
PubChem: 7847646
ChEBI: 9329
LigandBox: D00580
J-GLOBAL: J21.373J
